Candidate Homo sapiens genes, from OCR of the figure and alias matching: DLG1, PFAS, SMAD7, SMAD2, SMAD3

Caption: PFAS also triggers calcium (Ca2+) influx, which alters phosphorylation levels in the discs large homolog 1 (DLG1) phosphorylation and dissociation from glutamate transporter 1 (GLT-1) pathway and SMAD signalling, contributing to neurotoxicity and pyroptosis, respectively. Increased ubiquitination and degradation of SMAD7 and subsequent increase in downstream phosphorylation events also promote tumorigenesis via the SMAD pathway. Additionally, altered acetylation and tau hyperphosphorylation have been linked to Alzheimer’s disease pathology. Regulation of β-catenin results in ferroptosis and inhibited cell proliferation. P-Phosphorylation, Ub-Ubiquitination, Ac-Acetylation
Paper: Importance of post-translational protein modifications in PFAS toxicity. Narukkottil Safreena, et al. Toxicology. 2025 Dec;518(NA). PMC12364542, F1
Pathway figure: PFAS-induced neurotoxicity and tumorigenesis:
